# CLECL1P
Organism: Homo sapiens
Identifier: Q8IZS7
Protein name: C-type lectin-like domain family 1

Regulation collected from pathway and interaction resources:
FOXP3 (Forkhead box protein P3) regulates transcription of CLECL1P [HTRIdb; PMID 20554955]

Intercellular roles and location: plasma membrane, receptor, transmembrane, transmembrane predicted